Relations of Homo sapiens PTK7 in Comparative Toxicogenomics Database, through Pathway Commons

PTK7 is affected by 17beta-estradiol [PMID 20823114]; Aflatoxin B2 alpha [PMID 30157460]; N(alpha)-methyl-L-tryptophan [PMID 31054353]; Resveratrol [PMID 23557933]; S-(1,2-dichlorovinyl)-L-cysteine [PMID 35811015]; acrylamide [PMID 32763439]; aflatoxin B1 [PMID 30157460]; all-trans-retinoic acid [PMID 23830798, 33167477]; atrazine [PMID 22378314]; benzatropine [PMID 34122009]; benzo[a]pyrene [PMID 27901495]; bisphenol A [PMID 25181051, 29275510, 30903817, 32156529]; bucladesine [PMID 20823114]; cisplatin [PMID 27392435]; copper(II) sulfate [PMID 19549813]; cyclosporin A [PMID 25562108]; ivermectin [PMID 32959892]; lipopolysaccharide [PMID 35811015]; medroxyprogesterone acetate [PMID 20823114]; paracetamol [PMID 26690555, 33387578]; ribonucleotide; sodium arsenite [PMID 28589171]; sunitinib [PMID 31533062]; temozolomide [PMID 31758290]; valproic acid [PMID 21427059, 29154799].